Caption: CD36 is induced by HER2-targeted therapy and is required for HER2+ breast cancer cells to acquire resistance to HER2 inhibitors. In general, HER2+ breast cancer cells generate fatty acids (FAs) endogenously through FA synthase (FASN) and exogenously via CD36. HER2 activates FASN by phosphorylation and also by transcriptional induction (left). Inhibition of HER2 by lapatinib or trastuzumab results in suppression of FASN activity. To compensate for the suppression of de novo FA synthesis, the CD36-mediated pathway is activated as the major source of FAs acquisition (right). Whether CD36 is also able to compensate for the loss of kinase signaling (e.g., activation of AKT and ERK kinases) remains to be elucidated (right).
Paper: CD36: a key mediator of resistance to HER2 inhibitors in breast cancer. William W. Feng, et al. Mol Cell Oncol. 2020;7(2):1715766. PMC7051136, F1
Pathway figure: CD36 is induced by HER2-targeted therapy and is required for HER2+ breast cancer cells to acquire resistance to HER2 inhibitors
